(sulfonamide-N)(L-isoleucyl)altemicidin (3R)-3-methyl-L-phenylalanyltransferase
KEGG ortholog K27978
Symbol: sbzC
EC: 2.3.2.38
